Berzins2022 - Crypthecodinium cohnii medium scale model (BioModels MODEL2112300001): Selenocompound metabolism
Organism: Crypthecodinium cohnii
1 reaction.

- Reduced acceptor + L-Selenocysteine <-> Acceptor + L-Alanine + Hydrogen selenide in the cytoplasm. L-selenocysteine selenide-lyase (L-alanine-forming) (EC 4.4.1.16), no gene assigned. Included by getKEGGModelForOrganism (using HMMs)